C13 Side-chain Construction and Implementation
PMC3373433
